Candidate Homo sapiens genes, from OCR of the figure and alias matching: PC, LPA, PLD2, ROS1

Caption: Schematic diagram of lysophospholipid-mediated PPARγ signaling. Lysophosphatidylcholine (LPC) is a bioactive phospholipid generated primarily by the action of phospholipase A2 (PLA2) enzymes on the plasma membrane. After cellular uptake, free LPC is reacylated yielding PC or deacylated yielding FA and choline. LPA and AGP are generated intracellularly in a stimulus-coupled manner by the ATX or PLA2 enzyme. cPA is generated intracellularly in a stimulus-coupled manner by the PLD2 enzyme. LPA and AGP induced neointima formation through the activation of PPARγ, whereas cPA inhibited PPARγ-mediated arterial wall remodeling in a noninjury infusion model. However, the physiological context of cPA in PPARγ signaling in brain is still unclear. Imbalance of the PPARγ agonist-antagonist equilibrium is involved in changes in cellular functions, including ROS generation, NOS and cytokine expression. These endogenous lysophospholipids regulate PPARγ function required for vascular wall pathologies, and metabolic-related diseases. PPRE (PPAR response element); RXR (retinoid X receptor); ATX (autotaxin).
Paper: Lysophospholipid-Related Diseases and PPARγ Signaling Pathway. Tamotsu Tsukahara, et al. Int J Mol Sci. 2017 Dec;18(12):2730. PMC5751331, F1
Pathway figure: Lysophospholipid-mediated PPARG signaling
